MNXR168247: multisite-specific tRNA:(cytosine-C(5))-methyltransferase

Reaction: cytidine(34) in tRNA precursor + S-adenosyl-L-methionine = 5-methylcytidine(34) in tRNA precursor + S-adenosyl-L-homocysteine
Not balanced or not checked.
EC numbers: 2.1.1.202 (multisite-specific tRNA:(cytosine-C(5))-methyltransferase); 2.1.1.203 (tRNA (cytosine(34)-C(5))-methyltransferase)

The same reaction in each source database:
- Rhea 42940: cytidine(34) in tRNA precursor + S-adenosyl-L-methionine = 5-methylcytidine(34) in tRNA precursor + S-adenosyl-L-homocysteine + H(+)
